Left side:
- 12-(phosphooxy)octadecanoate [12-(phosphonooxy)octadecanoate(3−)]: CHEBI:85134; formula C18H34O6P, charge -3; SMILES CCCCCCC(CCCCCCCCCCC(=O)[O-])OP(=O)([O-])[O-]
- H2O [water]: CHEBI:15377; formula H2O, charge 0; SMILES O
Right side:
- 12-hydroxyoctadecanoate: CHEBI:84201; formula C18H35O3, charge -1; SMILES CCCCCCC(O)CCCCCCCCCCC(=O)[O-]
- phosphate [hydrogenphosphate]: CHEBI:43474; formula HO4P, charge -2; SMILES O=P([O-])([O-])O
Reaction SMILES (left to right): CCCCCCC(CCCCCCCCCCC(=O)[O-])OP(=O)([O-])[O-].[H]O[H]>>CCCCCCC(O)CCCCCCCCCCC(=O)[O-].O=P([O-])([O-])O
Status: approved, chemically balanced.

Enzymes curated in Swiss-Prot (3 proteins, 3 organisms):
- Homo sapiens (Human): EPHX2, Bifunctional epoxide hydrolase 2 (P34913; physiological direction left-to-right; experimental; PMID:12574510)
- Mus musculus (Mouse): Ephx2, Bifunctional epoxide hydrolase 2 (P34914; physiological direction left-to-right; by similarity)
- Rattus norvegicus (Rat): Ephx2, Bifunctional epoxide hydrolase 2 (P80299; physiological direction left-to-right; by similarity)

Literature: PMID:12574510

These participants make up RHEA:45280: 12-(phosphooxy)octadecanoate + H2O = 12-hydroxyoctadecanoate + phosphate
